Caption: Interaction network of the differential expressed gene encoding proteins analyzed by Cytoscape software (version 3.0.1). The interaction networks of differential expressed genes in Cc_7 D vs Cc_0 D and Cc_14 D vs Cc_0 D comparisons are shown in different colors, respectively
Paper: Analysis of transcriptome in hickory (Carya cathayensis), and uncover the dynamics in the hormonal signaling pathway during graft process. Lingling Qiu, et al. BMC Genomics. 2016;17:935. PMC5114764, F4
Pathway figure: Interaction network of the differential expressed gene encoding proteins analyzed by Cytoscape software (version 3.0.1)
